Reaction: CDP-ethanolamine + diphosphate = CTP + phosphoethanolamine + H(+)
Mass and charge balanced.
Compounds:
- CDP-ethanolamine (MNXM1103456; chebi:57876), C11H19N4O11P2, charge -1, SMILES NC1=NC(=O)N([C@@H]2O[C@H](COP(=O)([O-])OP(=O)([O-])OCC[NH3+])[C@@H](O)[C@H]2O)C=C1
- diphosphate (MNXM11; chebi:33019), HO7P2, charge -3, SMILES [H]OP(=O)([O-])OP(=O)([O-])[O-]
- CTP (MNXM1103718; chebi:37563), C9H12N3O14P3, charge -4, SMILES NC1=NC(=O)N([C@@H]2O[C@H](COP(=O)([O-])OP(=O)([O-])OP(=O)([O-])[O-])[C@@H](O)[C@H]2O)C=C1
- phosphoethanolamine (MNXM187; chebi:58190), C2H7NO4P, charge -1, SMILES [NH3+]CCOP(=O)([O-])[O-]
- H(+) (MNXM1; mnx:PROTON), H, charge 1, SMILES [H+]

The same reaction in each source database:
- BiGG: Diphosphate + CDPethanolamine C11H19N4O11P2 = CTP C9H12N3O14P3 + H+ + Ethanolamine phosphate C2H7NO4P
- KEGG: CTP + Ethanolamine phosphate <=> Diphosphate + CDP-ethanolamine
- MetaCyc: H+ + O-phosphoethanolamine + CTP => CDP-ethanolamine + diphosphate
- Rhea: phosphoethanolamine + CTP + H(+) = CDP-ethanolamine + diphosphate
- SABIO-RK: CTP + Ethanolamine phosphate = Diphosphate + CDPethanolamine
- ModelSEED: CTP + Phosphoethanolamine = PPi + CDPethanolamine
- VMH: h + CTP + O-phosphonatoethanaminium(1-) => Diphosphate + CDP-ethanolamine(1-)

Names: Phosphoethanolamine cytidyltransferase; CTP:ethanolamine-phosphate cytidylyltransferase; CTP-phosphoethanolamine cytidylyltransferase; ET; Ethanolamine-phosphate cytidylyltransferase; R02038; ethanolamine phosphate cytidylyltransferase; ethanolamine-phosphate cytidylyltransferase; phosphoethanolamine cytidyltransferase; phosphoethanolamine cytidylyltransferase; phosphorylethanolamine transferase; 2.7.7.14-RXN.m; 2.7.7.14-RXN.r
EC numbers: 2.7.7.14 (ethanolamine-phosphate cytidylyltransferase)
Source identifiers: BiGG PETHCT, KEGG R02038, MetaCyc 2.7.7.14-RXN, Rhea 24592, SABIO-RK 2060, ModelSEED rxn01479, ModelSEED rxn17704, ModelSEED rxn17705, VMH PETHCT
MetaNetX MNXR188629
